Proposed pathway of SubAB-induced apoptosis
Subtilase cytotoxin induces apoptosis in HeLa cells by mitochondrial permeabilization via activation of Bax/Bak, independent of C/EBF-homologue protein (CHOP), Ire1α or JNK signaling. Kinnosuke Yahiro, et al. Microb Pathog. ;49(4):153-163. PMC3417112, Fig. 10

Proposed pathway of SubAB-induced apoptosis. See text for additional details.

Candidate Homo sapiens genes, from OCR of the figure and alias matching: CASP8, MAPK8, CASP7, CASP14, CASP12, CASP1, CASP9, BAK1, BAX, MAPK9, HSPA5, ATF6, CASP6, CASP10, MAPK10, CASP4, CASP5, CASP3, EIF2AK3, CASP2
